Curated chemical-gene interactions, Comparative Toxicogenomics Database
Organism: Mus musculus

The compound results in decreased expression of protein:
- Adgre1, Cybb, S100a4 (PMID 20164154)
- Ddit3 (PMID 22934841)

The compound results in increased expression of protein:
- Aqp1 (PMID 20164154)

The compound results in decreased cleavage of protein:
- Casp3 (PMID 22934841)

The compound results in increased activity of protein:
- Sod2 (PMID 16682413)

Interactions in context:
- the compound inhibits the reaction [[Maneb co-treated with Paraquat] results in decreased expression of ATP5F1A protein] (PMID 23562983)
- the compound inhibits the reaction [Oxygen deficiency results in increased secretion of BDNF protein] (PMID 16553631)
- the compound inhibits the reaction [Doxorubicin results in increased cleavage of and results in increased activity of CASP3 protein] (PMID 19286953)
- the compound inhibits the reaction [Doxorubicin results in increased expression of CASP3 mRNA] (PMID 19286953)
- the compound inhibits the reaction [Ethanol results in increased cleavage of and results in increased activity of CASP3 protein] (PMID 22497828)
- the compound inhibits the reaction [Ethanol results in increased cleavage of CASP3 protein] (PMID 28962519)
- the compound inhibits the reaction [Doxorubicin results in increased expression of CASP9 mRNA] (PMID 19286953)
- the compound inhibits the reaction [1-Methyl-4-phenyl-1,2,3,6-tetrahydropyridine results in decreased expression of COX5A protein] (PMID 23562983)
- the compound inhibits the reaction [[Maneb co-treated with Paraquat] results in decreased expression of COX5A protein] (PMID 23562983)
- the compound inhibits the reaction [1-Methyl-4-phenyl-1,2,3,6-tetrahydropyridine results in increased expression of DLST protein] (PMID 23562983)
- the compound inhibits the reaction [[Maneb co-treated with Paraquat] results in increased expression of DLST protein] (PMID 23562983)
- the compound inhibits the reaction [1-Methyl-4-phenyl-1,2,3,6-tetrahydropyridine results in increased expression of ENO1 protein] (PMID 23562983)
- the compound inhibits the reaction [Ethanol results in decreased activity of GAPDH protein] (PMID 28962519)
- the compound inhibits the reaction [Ethanol results in decreased expression of GAPDH mRNA] (PMID 28962519)
- the compound inhibits the reaction [Ethanol results in increased phosphorylation of GSK3B protein] (PMID 28962519)
- [the compound results in decreased abundance of Superoxides] which results in decreased expression of HSPB1 protein (PMID 19193722)
- the compound inhibits the reaction [1-Methyl-4-phenyl-1,2,3,6-tetrahydropyridine results in increased expression of IDH3A protein] (PMID 23562983)
- the compound inhibits the reaction [[Maneb co-treated with Paraquat] results in increased expression of IDH3A protein] (PMID 23562983)
- the compound inhibits the reaction [Doxorubicin results in increased expression of MMP9 mRNA] (PMID 19286953)
- the compound inhibits the reaction [Doxorubicin results in increased activity of PARP1 protein] (PMID 19286953)
- the compound inhibits the reaction [Ethanol results in decreased expression of PPARGC1A protein] (PMID 28962519)
- the compound inhibits the reaction [1-Methyl-4-phenyl-1,2,3,6-tetrahydropyridine results in decreased expression of PRDX2 protein] (PMID 23562983)
- the compound inhibits the reaction [1-Methyl-4-phenyl-1,2,3,6-tetrahydropyridine results in decreased expression of PRDX3 protein] (PMID 23562983)
- the compound inhibits the reaction [[Maneb co-treated with Paraquat] results in decreased expression of PRDX3 protein] (PMID 23562983)
- the compound inhibits the reaction [1-Methyl-4-phenyl-1,2,3,6-tetrahydropyridine results in decreased expression of SOD2 protein] (PMID 23562983)
- the compound inhibits the reaction [[Maneb co-treated with Paraquat] results in decreased expression of SOD2 protein] (PMID 23562983)
- [the compound results in decreased abundance of Superoxides] which results in decreased expression of SOD2 protein (PMID 19193722)
- the compound inhibits the reaction [1-Methyl-4-phenyl-1,2,3,6-tetrahydropyridine results in decreased expression of STMN1 protein] (PMID 23562983)
- the compound inhibits the reaction [[Maneb co-treated with Paraquat] results in decreased expression of STMN1 protein] (PMID 23562983)
- the compound inhibits the reaction [1-Methyl-4-phenyl-1,2,3,6-tetrahydropyridine results in increased expression of TUBA1A protein] (PMID 23562983)
- the compound inhibits the reaction [[Maneb co-treated with Paraquat] results in increased expression of TUBA1A protein] (PMID 23562983)
- the compound inhibits the reaction [[Maneb co-treated with Paraquat] results in increased expression of UQCRC1 protein] (PMID 23562983)

Effects on cell and tissue processes:
- the compound inhibits the reaction [1-Methyl-4-phenyl-1,2,3,6-tetrahydropyridine results in increased cell activation], in Substantia Nigra, Microglia (PMID 23562983)
- the compound inhibits the reaction [[Maneb co-treated with Paraquat] results in increased cell activation], in Substantia Nigra, Microglia (PMID 23562983)
- the compound inhibits the reaction [1-Methyl-4-phenyl-1,2,3,6-tetrahydropyridine results in decreased dopamine biosynthetic process], in Corpus Striatum (PMID 23562983)
- the compound inhibits the reaction [[Maneb co-treated with Paraquat] results in decreased dopamine biosynthetic process], in Corpus Striatum (PMID 23562983)
- the compound inhibits the reaction [1-Methyl-4-phenyl-1,2,3,6-tetrahydropyridine results in decreased NADH dehydrogenase (ubiquinone) activity], in Brain, Mitochondria (PMID 23562983)
- the compound inhibits the reaction [[Maneb co-treated with Paraquat] results in decreased NADH dehydrogenase (ubiquinone) activity], in Brain, Mitochondria (PMID 23562983)
- the compound inhibits the reaction [Ethanol results in increased positive regulation of apoptotic process], in Heart (PMID 28962519)
- the compound results in decreased positive regulation of apoptotic process, in Cerebral Cortex (PMID 22934841)

Compound: tetrakis(N-methyl-4-pyridiniumyl)porphine manganese(III) complex (MeSH C050950)
